Pathway figure: Sepsis-induced immunosuppression: mechanisms, diagnosis and current treatment options
Paper: Sepsis-induced immunosuppression: mechanisms, diagnosis and current treatment options. Di Liu, et al. Mil Med Res. 2022;9:56. PMC9547753, F3
Candidate Homo sapiens genes, from OCR of the figure and alias matching: FAS, ATG12, HMGB1, GPX4, GSDMD

Caption: Four types of cell death in sepsis. Apoptosis: Apoptosis is activated in either the extrinsic or the intrinsic pathway. The extrinsic pathway is triggered by the Fas/FasL pathway after infection. The death receptor Fas activates caspase-8 by binding to the Fas ligand that is expressed on activated T lymphocytes during cellular immunity followed by activation of caspase-3 to trigger the execution pathway of apoptosis. In the intrinsic pathway, death stimuli including DNA damage and the accumulation of misfolded proteins break the balance between proapoptotic and antiapoptotic signals mediating mitochondrial outer membrane permeabilization after which cytochrome C is released from mitochondria and forms an apoptosome with Apaf-1. The apoptosome activates caspase-9 and finally activates caspase-3. The pro-apoptotic protein Bim accelerates apoptosis while the anti-apoptotic protein Bcl-2 inhibits apoptosis. Pyroptosis: In the classical pathway, the inflammasome complex activates caspase-1 upon simulating PAMPs and DAMPs. Caspase-1 promotes the release of pro-inflammatory cytokines such as IL-1β IL-18 and HMGB1 and then cleaves gasdermin into GSDMD. GSDMD aggregates into a pore on the cell membrane. In the non-classical pathway, LPS activates caspase-4, caspase-5 and caspase-11 which cleave gasdermin into GSDMD to form the pore and drive pyroptosis. Autophagy: Atg 8/12 systems activate the phagophore to form the autophagosome. The autophagosome fuses with the lysosome and further form an autolysosome. Lysosomal enzymes degrade misfolded proteins and damaged organelles in autolysosomes and enter the recycling process. Ferroptosis: Ferroptosis is a ROS-dependent form of cell death defined by iron-dependent accumulation and lipid peroxides that is resulted from an imbalance between the synthesis of oxidants and antioxidants. At the core process, PUFAs and lipids containing PUFAs are particularly sensitive to oxidation by enzymes and nonenzymatic processes such as iron-dependent Fenton reactions to form lipid hydroperoxides that can produce toxic lipid free radicals (e.g., alkoxyl radicals) in the presence of iron. Furthermore, by taking protons from neighboring PUFAs, these free radicals might initiate a new round of lipid oxidation and spread oxidative damage. GPX4 functions as a phospholipid hydroperoxidase in the redox system to reduce phospholipid hydroperoxide production and plays an anti-ferroptosis role. The enzyme HO-1 can accelerate the formation of a labile iron pool and further promote lipid peroxidation. GSDMD gasdermin-D, LPS lipopolysaccharide, Atg autophagy-related gene, ROS reactive oxygen species, PUFA polyunsaturated fatty acid, LIP labile iron pool, GPX4 glutathione peroxidase 4, HMGB1 high mobility group box 1, IL interleukin. Part of the autophagy was created partially utilizing the templates on BioRender.com as a reference
